MNXR144601: echinenone,NADH:oxygen 3'-oxidoreductase

Reaction: echinenone = 3'-hydroxyechinenone
Not balanced or not checked.
EC numbers: 1.14.13.-; 1.14.13.129 (Transferred entry: 1.14.15.24)

The same reaction in each source database:
- ModelSEED rxn07392 (echinenone,NADH:oxygen 3'-oxidoreductase; BETA-OHASE 1 (BETA-HYDROXYLASE 1); R07561; beta-carotene hydroxylase): Echinenone = 3-Hydroxyechinenone
- ModelSEED rxn31341 (BETA-OHASE 1 (BETA-HYDROXYLASE 1); beta-carotene hydroxylase; BETA-OHASE 1 (BETA-HYDROXYLASE 1); R_R07561_c; beta-carotene hydroxylase; echinenone,NADH:oxygen 3'-oxidoreductase): Echinenone = 3-Hydroxyechinenone
